MNXR201163: reaction in the MetaNetX namespace

Reaction: diphosphate (MNXM11) + (E,R)-alpha-bisabolene (MNXM731016) = (2Z,6E)-farnesyl diphosphate (MNXM868)
Mass and charge balanced.
Compounds:
- diphosphate (MNXM11; chebi:33019), HO7P2, charge -3, SMILES [H]OP(=O)([O-])OP(=O)([O-])[O-]
- (E,R)-alpha-bisabolene (MNXM731016; chebi:49243), C15H24, charge 0, SMILES CC(C)=CC/C=C(\C)[C@H]1CC=C(C)CC1
- (2Z,6E)-farnesyl diphosphate (MNXM868; chebi:162247), C15H25O7P2, charge -3, SMILES CC(C)=CCC/C(C)=C/CC/C(C)=C\COP(=O)([O-])OP(=O)([O-])[O-]

The same reaction in each source database:
- Rhea 68816: (2Z,6E)-farnesyl diphosphate = (E)-alpha-bisabolene + diphosphate
